Category: Single-pass membrane protein;Matrix side
Organism: Homo sapiens
Source: UniProt location, features

Members (12):
DNAJC19, NDUFA1, NDUFA13, NDUFB1, NDUFB3, NDUFB4, NDUFB5, NDUFB6, NDUFB8, NDUFC1, NDUFC2, NDUFC2-KCTD14